Relations of Homo sapiens DYRK3 in PhosphoSitePlus, through Pathway Commons

DYRK3 controls phosphorylation of AKT1S1 [PMID 12524439, 17130464, 17277771, 17386266, 17517883, 18215133 and 79 more]; H3-3A [PMID 10644696, 20860994, 23186163, 24719451, 25814448]; H3-3B [PMID 10644696, 20860994, 23186163, 24719451, 25814448]; NCOA3 [PMID 18669648, 23186163, 23312004, 23749302, 23911959, 24670416 and 5 more].